Martinez-Guimera2017 - Generic redox signalling model with negative feedforward regulation (Model 3) (BioModels MODEL1710260002)

Martinez-Guimera2017 - Generic redox signalling model with negative feedforward regulation (Model 3)

This model is described in the article:

Martinez Guimera A, Welsh CM, Proctor CJ, McArdle A, Shanley DP.
Mech. Ageing Dev. 2017 Nov; :

Abstract:

The ability of reactive oxygen species (ROS) to cause molecular damage has meant that chronic oxidative stress has been mostly studied from the point of view of being a source of toxicity to the cell. However, the known duality of ROS molecules as both damaging agents and cellular redox signals implies another perspective in the study of sustained oxidative stress. This is a perspective of studying oxidative stress as a constitutive signal within the cell. In this work, we adopt a theoretical perspective as an exploratory and explanatory approach to examine how chronic oxidative stress can interfere with signal processing by redox signalling pathways in the cell. We report that constitutive signals can give rise to a 'molecular habituation' effect that can prime for a gradual loss of biological function. This is because a constitutive signal in the environment has the potential to reduce the responsiveness of a signalling pathway through the prolonged activation of negative regulators. Additionally, we demonstrate how this phenomenon is likely to occur in different signalling pathways exposed to persistent signals and furthermore at different levels of biological organisation.

This model is hosted on BioModels Database and identified by: MODEL1710260002.

To cite BioModels Database, please use: Chelliah V et al. BioModels: ten-year anniversary. Nucl. Acids Res. 2015, 43(Database issue):D542-8.

To the extent possible under law, all copyright and related or neighbouring rights to this encoded model have been dedicated to the public domain worldwide. Please refer to CC0 Public Domain Dedication for more information.
Publication: 'Molecular habituation' as a potential mechanism of gradual homeostatic loss with age. | Martinez Guimera A, Welsh CM, Proctor CJ, McArdle A, Shanley DP | Mechanisms of ageing and development , 1/ 2018 , Volume 169 , pages: 53-62 , PubMed ID: 29146308 | Institute for Cell and Molecular Biosciences (ICaMB), Ageing Research Laboratories, Campus for Ageing and Vitality, Newcastle University, Newcastle Upon Tyne, NE4 5PL,United Kingdom; MRC/Arthritis Research UK Centre for Musculoskeletal Ageing (CIMA), United Kingdom. | The ability of reactive oxygen species (ROS) to cause molecular damage has meant that chronic oxidative stress has been mostly studied from the point of view of being a source of toxicity to the cell. However, the known duality of ROS molecules as both damaging agents and cellular redox signals implies another perspective in the study of sustained oxidative stress. This is a perspective of studying oxidative stress as a constitutive signal within the cell. In this work, we adopt a theoretical perspective as an exploratory and explanatory approach to examine how chronic oxidative stress can interfere with signal processing by redox signalling pathways in the cell. We report that constitutive signals can give rise to a 'molecular habituation' effect that can prime for a gradual loss of biological function. This is because a constitutive signal in the environment has the potential to reduce the responsiveness of a signalling pathway through the prolonged activation of negative regulators. Additionally, we demonstrate how this phenomenon is likely to occur in different signalling pathways exposed to persistent signals and furthermore at different levels of biological organisation.

Format: SBML (L2V4)

Annotations: is (1 statement); BioModels Database MODEL1710260002; hasProperty (1 statement); Mathematical Modelling Ontology Ordinary differential equation model